1,3-propane sultone
Homo sapiens, Comparative Toxicogenomics Database, MeSH C003218

Effects on cell and tissue processes:
- 1,3-propane sultone affects mitotic metaphase, in Lymphocytes, Cells, Cultured (PMID 32659469)
